Reaction: S-adenosyl-L-homocysteine + H(+) + S-methyl-L-cysteine residue = S-adenosyl-L-methionine + a [trehalose-phosphate-synthase]-L-cysteine
Mass and charge balanced.
Compounds:
- S-adenosyl-L-homocysteine (MNXM1102167; chebi:57856), C14H20N6O5S, charge 0, SMILES NC1=NC=NC2=C1N=CN2[C@@H]1O[C@H](CSCC[C@H]([NH3+])C(=O)[O-])[C@@H](O)[C@H]1O
- H(+) (MNXM1; mnx:PROTON), H, charge 1, SMILES [H+]
- S-methyl-L-cysteine residue (MNXM728745; chebi:82612), C4H7NOS*2, charge 0, SMILES [*]N[C@@H](CSC)C([*])=O
- S-adenosyl-L-methionine (MNXM1363767; chebi:59789), C15H23N6O5S, charge 1, SMILES C[S+](CC[C@H]([NH3+])C(=O)[O-])C[C@H]1O[C@@H](N2C=NC3=C2N=CN=C3N)[C@H](O)[C@@H]1O
- a [trehalose-phosphate-synthase]-L-cysteine (MNXM148779; metacycM:Trehalose-phosphate-synthase-L-Cys), C3H5NOS*2, charge 0, SMILES [*]N[C@@H](CS)C([*])=O

The same reaction in each source database:
- MetaCyc: S-adenosyl-L-methionine + a [trehalose-phosphate-synthase]-L-cysteine => S-adenosyl-L-homocysteine + a [trehalose-6-phosphate synthase]-S-methyl-L-cysteine + H+

Names: [trehalose-6-phosphate synthase]-L-cysteine S-methyltransferase
EC numbers: 2.1.1.318 ([trehalose-6-phosphate synthase]-L-cysteine S-methyltransferase)
Source identifiers: MetaCyc RXN-16429
MetaNetX MNXR120079
